Text mining of the figure suggests these Homo sapiens genes: CGAS, AIM2, GSDMD, IRF3, TBK1, NLRP3, GSDME, RIPK1, RIPK3, MLKL
Text mining of the figure suggests these Mus musculus genes: Cgas, Aim2, Gsdmd, Irf3, Tbk1, Nlrp3, Gsdme, Ripk1, Ripk3, Mlkl

Caption: (A) Cell death pathways stimulated by AIM2 in response to DNA sensing. (B) Cell-autonomous death pathways stimulated through STING-dependent mechanisms. (C) Stimulation of apoptosis and necroptosis by STING-dependent paracrine signaling. Abbreviations not defined in the text: IFNAR, IFNα receptor; ISGF, IFN-stimulated gene factor; NF, nuclear factor; PUMA, p53 upregulated modulator of apoptosis; RIPA, RLR-induced IRF-3-mediated pathway of apoptosis; TNFR, TNF receptor.
Paper: DNA-stimulated cell death: implications for host defence, inflammatory diseases and cancer. Søren R Paludan, et al. Nat Rev Immunol. ;19(3):141-153. PMC7311199, F3
Pathway figure: DNA-stimulated cell death: implications for host defence, inflammatory diseases and cancer
